Category: CELF/BRUNOL
Organism: Homo sapiens
Source: UniProt family, family

Members (6):
1. CELF1, CELF2, CELF3, CELF4, CELF5, CELF6